Transcription factor: UNCX (UNC homeobox)
Organism: Homo sapiens
Source: CollecTRI
Content: signed transcription factor to target gene interactions collected from curated and text-mined resources

Activated targets (1):
- NEUROG2 (neurogenin 2): Pavlidis2021; PMID 23217170

Targets with no sign in the literature, counted as activated by default (3):
- EGLN1 (egl-9 family hypoxia inducible factor 1): ExTRI; PMID 20427288
- EGLN3 (egl-9 family hypoxia inducible factor 3): ExTRI; PMID 22451659, 22961008
- UNCX (UNC homeobox): ExTRI; PMID 15178343
